# Pcdhb4
Organism: Mus musculus

Receptors in cell-cell communication lists:
Pcdhb4: listed by CellChatDB v2, ConnectomeDB2025; PCDH signalling; cell-cell contact; PMID 35253643, 32694982, 25171406
Pcdhb10: listed by CellChatDB v2; PCDH signalling; cell-cell contact; PMID 35253643, 32694982
Pcdhb11: listed by CellChatDB v2; PCDH signalling; cell-cell contact; PMID 35253643, 32694982
Pcdhb12: listed by CellChatDB v2; PCDH signalling; cell-cell contact; PMID 35253643, 32694982
Pcdhb6 (Protocadherin beta-6): listed by CellChatDB v2; PCDH signalling; cell-cell contact; PMID 35253643, 32694982
Pcdhb8 (Protocadherin beta-8): listed by CellChatDB v2; PCDH signalling; cell-cell contact; PMID 35253643, 32694982